Phospholipid metabolism in Heliobacterium modesticaldum (strain ATCC 51547 / Ice1)

Class: Lipid metabolism

Member: Phosphate acyltransferase, gene plsX (Helmi_20920), UniProt B0TGV6, EC 2.3.1.274
  a fatty acyl-[ACP] + phosphate = an acyl phosphate + holo-[ACP] [RHEA:42292]
  Location: Cytoplasm
  Function: Catalyzes the reversible formation of acyl-phosphate (acyl-PO(4)) from acyl-[acyl-carrier-protein] (acyl-ACP). This enzyme utilizes acyl-ACP as fatty acyl donor, but not acyl-CoA.
  Evidence for the pathway: by sequence model
